coagulation factor Xa
EC 3.4.21.6
Class: Hydrolases > Acting on peptide bonds (peptidases) > Serine endopeptidases
Also called: thrombokinase; prothrombase; prothrombinase; activated blood-coagulation factor X; autoprothrombin C; thromboplastin; plasma thromboplastin; factor Xa; activated Stuart-Prower factor; activated factor X

[Reaction]
  Selective cleavage of Arg!Thr and then Arg!Ile bonds in prothrombin to form thrombin

[Comment]
  A blood coagulation factor formed from the proenzyme factor X by limited proteolysis. Factor X is a glycoprotein composed of a heavy chain and a light chain, which are generated from a precursor protein by the excision of the tripeptide RKR and held together by one or more disulfide bonds. The activated factor Xa converts prothrombin to thrombin in the presence of factor Va, Ca2+ and phospholipids. Scutelarin (EC 3.4.21.60) has similar specificity, but does not require factor Va.

[Orthologs]
  coagulation factor X (F10, K01314): human F10

[History]
  EC 3.4.21.6 created 1972, modified 2011

[References]
  Fujikawa K and Davie EW. Bovine factor X (Stuart factor). Methods Enzymol 45:89-95 (1976) PMID:1012041
  Jesty J and Nemerson Y. The activation of bovine coagulation factor X. Methods Enzymol 45:95-107 (1976) PMID:1012042
  Davie EW et al. The role of serine proteases in the blood coagulation cascade. Adv Enzymol Relat Areas Mol Biol 48:277-318 (1979) PMID:367103
  Jackson CM and Nemerson Y. Blood coagulation. Annu Rev Biochem 49:765-811 (1980) PMID:6996572
  McMullen BA et al. Complete amino acid sequence of the light chain of human blood coagulation factor X: evidence for identification of residue 63 as beta-hydroxyaspartic acid. Biochemistry 22:2875-84 (1983) PMID:6871167
  Cho K et al. Active-site mapping of bovine and human blood coagulation serine proteases using synthetic peptide 4-nitroanilide and thio ester substrates. Biochemistry 23:644-50 (1984) PMID:6370301
